A biochemical reaction

Equation
5-Phosphooxy-L-lysine + H2O <=> L-2-Aminoadipate 6-semialdehyde + Ammonia + Orthophosphate

Compounds
  H2O (C00001, H2O)
  Orthophosphate (C00009, H3PO4)
  Ammonia (C00014, NH3)
  5-Phosphooxy-L-lysine (C03366, C6H15N2O6P)
  L-2-Aminoadipate 6-semialdehyde (C04076, C6H11NO3)

Substrate-product pairs
  5-Phosphooxy-L-lysine / L-2-Aminoadipate 6-semialdehyde (RC03099)

Pathways
  Lysine degradation (map00310)
  Metabolic pathways (map01100)

This reaction is (5R)-5-phosphooxy-L-lysine phosphate-lyase (deaminating; (S)-2-amino-6-oxohexanoate-forming).
KEGG reaction R10270

Enzymes
  5-phosphooxy-L-lysine phospho-lyase (EC 4.2.3.134)

Orthologs
  5-phosphonooxy-L-lysine phospho-lyase (AGXT2L2, K18202): human PHYKPL

Cross-references
  RHEA: 34094
